MNXR193311: beta-ketoacyl-[acyl-carrier-protein] synthase II

Reaction: an 11-methyldodecanoyl-[acp] + H(+) + a malonyl-[acp] = a 13-methyl-3-oxotetradecanoyl-[acp] + CO2 + a soluble [acyl-carrier protein]
Mass and charge balanced.
EC numbers: 2.3.1.179 (beta-ketoacyl-[acyl-carrier-protein] synthase II)

The same reaction in each source database:
- MetaCyc RXN-21664: an 11-methyldodecanoyl-[acp] + a malonyl-[acp] + H+ => a 13-methyl-3-oxotetradecanoyl-[acp] + CO2 + a soluble [acyl-carrier protein]
